An enzyme

Reaction
- S-adenosyl-L-methionine + (2E,6E)-farnesyl diphosphate = S-adenosyl-L-homocysteine + pre-sodorifen diphosphate

Reactions in KEGG
- S-Adenosyl-L-methionine + trans,trans-Farnesyl diphosphate <=> S-Adenosyl-L-homocysteine + Pre-sodorifen diphosphate (R12524)

Substrates
- S-adenosyl-L-methionine; (2E,6E)-farnesyl diphosphate

Products
- S-adenosyl-L-homocysteine; pre-sodorifen diphosphate

Name of this enzyme: pre-sodorifen synthase
EC 2.1.1.363
Class: Transferases > Transferring one-carbon groups > Methyltransferases
Systematic name: (2E,6E)-farnesyl diphosphate 10-C-methyltransferase (cyclyzing, pre-sodorifen diphosphate producing)
Also called: sodC (gene name)

Comment
- The enzyme, characterized from the bacterium Serratia plymuthica, participates in biosynthesis of sodorifen.

Orthologs
- pre-sodorifen synthase (sodC, K23973)

History
- EC 2.1.1.363 created 2019

References
- Domik D et al. Analysis of a new cluster of genes involved in the synthesis of the unique volatile organic compound sodorifen of Serratia plymuthica 4Rx13. FEMS Microbiol Lett 363:fnw139 (2016) PMID:27231241
- Schmidt R et al. Fungal volatile compounds induce production of the secondary metabolite Sodorifen in Serratia plymuthica PRI-2C. Sci Rep 7:862 (2017) PMID:28408760
- von Reuss S et al. Sodorifen Biosynthesis in the Rhizobacterium Serratia plymuthica Involves Methylation and Cyclization of MEP-Derived Farnesyl Pyrophosphate by a SAM-Dependent C-Methyltransferase. J Am Chem Soc 140:11855-11862 (2018) PMID:30133268
